pilus assembly protein RcpB
KEGG ortholog K12509
Symbol: rcpB

## Functional classification
  KEGG Orthology (KO) > Brite Hierarchies > Protein families: signaling and cellular processes > Secretion system
  Secretion system > Type II secretion system > Tight adherence (Tad) export apparatus

## Cross-references
  TC: 9.A.47.1

## References
  Nika JR et al. Haemophilus ducreyi requires the flp gene cluster for microcolony formation in vitro. Infect Immun 70:2965-75 (2002) doi:10.1128/IAI.70.6.2965-2975.2002
